MNXR165050: 3,5,6-trichloropyridin-2-ol monooxygenase

Reaction: FADH2 + O2 + 6-chloropyridine-2,3,5-triol = FAD + 3,6-dihydroxypyridine-2,5-dione + chloride + H2O
Mass and charge balanced.
EC numbers: 1.14.14.172 (3,5,6-trichloropyridin-2-ol monooxygenase)

The same reaction in each source database:
- MetaCyc RXN-20729: 6-chloropyridine-2,3,5-triol + FADH2 + dioxygen => 3,6-dihydroxypyridine-2,5-dione + FAD + chloride + H2O + 2 H+
- Rhea 63408: 6-chloropyridine-2,3,5-triol + FADH2 + O2 = 3,6-dihydroxypyridine-2,5-dione + FAD + chloride + H2O + 3 H(+)
